casearin B
Mus musculus, Comparative Toxicogenomics Database, MeSH C582885

Effects on cell and tissue processes:
- casearin B results in increased positive regulation of cell death, in Skin, Cell Line, Tumor (PMID 25452174)
- casearin B results in increased positive regulation of cell death, in Tumor Cells, Cultured (PMID 25452174)
